Transport, lipid particle in Yarrowia lipolytica CLIB122
Subsystem of OptFlux repository model iYali4, a genome-scale metabolic model of Yarrowia lipolytica CLIB122. It holds 28 reactions.

- ergosterol_C28H44O [cytoplasm] <=> ergosterol_C28H44O [lipid particle]. ergosterol transport, no gene assigned.
- H+_p+1 [cytoplasm] <=> H+_p+1 [lipid particle]. H+ diffusion, no gene assigned.
- coenzyme A_C21H36N7O16P3S [cytoplasm] <=> coenzyme A_C21H36N7O16P3S [lipid particle]. coenzyme A: cytoplasm to LP, no gene assigned.
- palmitate_C16H32O2 [cytoplasm] <=> palmitate_C16H32O2 [lipid particle]. hexadecanoate (n-C16:0) transport, cytoplasm-lipid particle, no gene assigned.
- palmitoleate_C16H30O2 [cytoplasm] <=> palmitoleate_C16H30O2 [lipid particle]. hexadecenoate (n-C16:1) transport, cytoplasm-lipid particle, no gene assigned.
- stearate_C18H36O2 [cytoplasm] <=> stearate_C18H36O2 [lipid particle]. octadecanoate (n-C18:0) transport, cytoplasm-lipid particle, no gene assigned.
- oleate_C18H34O2 [cytoplasm] <=> oleate_C18H34O2 [lipid particle]. octadecenoate (n-C18:1) transport, cytoplasm-lipid particle, no gene assigned.
- lauroyl-CoA_C33H58N7O17P3S [cytoplasm] <=> lauroyl-CoA_C33H58N7O17P3S [lipid particle]. lauroyl-CoA transport, cytoplasm-lipid particle, no gene assigned.
- myristoyl-CoA_C35H62N7O17P3S [cytoplasm] <=> myristoyl-CoA_C35H62N7O17P3S [lipid particle]. myristoyl-CoA transport, cytoplasm-lipid particle, no gene assigned.
- palmitoyl-CoA_C37H66N7O17P3S [cytoplasm] <=> palmitoyl-CoA_C37H66N7O17P3S [lipid particle]. palmitoyl-CoA transport, cytoplasm-lipid particle, no gene assigned.
- palmitoleoyl-CoA_C37H64N7O17P3S [cytoplasm] <=> palmitoleoyl-CoA_C37H64N7O17P3S [lipid particle]. palmitoleoyl-CoA transport, cytoplasm-lipid particle, no gene assigned.
- stearoyl-CoA_C39H70N7O17P3S [cytoplasm] <=> stearoyl-CoA_C39H70N7O17P3S [lipid particle]. stearoyl-CoA transport, cytoplasm-lipid particle, no gene assigned.
- oleoyl-CoA_C39H68N7O17P3S [cytoplasm] <=> oleoyl-CoA_C39H68N7O17P3S [lipid particle]. oleoyl-CoA transport, cytoplasm-lipid particle, no gene assigned.
- glycerol 3-phosphate_C3H9O6P [cytoplasm] <=> glycerol 3-phosphate_C3H9O6P [lipid particle]. glycerol 3-phosphate transport, cytoplasm-lipid particle, no gene assigned.
- dihydroxyacetone phosphate_C3H5O6P [cytoplasm] <=> dihydroxyacetone phosphate_C3H5O6P [lipid particle]. dihydroxyacetone phosphate transport, cytoplasm-lipid particle, no gene assigned.
- NADPH_C21H30N7O17P3 [cytoplasm] <=> NADPH_C21H30N7O17P3 [lipid particle]. NADPH transport, cytoplasm-lipid particle, no gene assigned.
- NADP(+)_C21H28N7O17P3 [cytoplasm] <=> NADP(+)_C21H28N7O17P3 [lipid particle]. NADP(+) transport, cytoplasm-lipid particle, no gene assigned.
- ATP_C10H16N5O13P3 [cytoplasm] <=> ATP_C10H16N5O13P3 [lipid particle]. ATP transport, cytoplasm-lipid particle, no gene assigned.
- AMP_C10H14N5O7P [cytoplasm] <=> AMP_C10H14N5O7P [lipid particle]. AMP transport, cytoplasm-lipid particle, no gene assigned.
- diphosphate_H4O7P2 [cytoplasm] <=> diphosphate_H4O7P2 [lipid particle]. diphosphate transport, cytoplasm-lipid particle, no gene assigned.
- H2O_H2O [cytoplasm] <=> H2O_H2O [lipid particle]. H2O transport, cytoplasm-lipid particle, no gene assigned.
- glycerol_C3H8O3 [lipid particle] <=> glycerol_C3H8O3 [cytoplasm]. glycerol transport, lipid particle-cytoplasm, no gene assigned.
- docosanoyl-CoA_C43H78N7O17P3S [lipid particle] <=> docosanoyl-CoA_C43H78N7O17P3S [cytoplasm]. docosanoyl-CoA transport, lipid particle-cytoplasm, no gene assigned.
- tetracosanoyl-CoA_C45H82N7O17P3S [lipid particle] <=> tetracosanoyl-CoA_C45H82N7O17P3S [cytoplasm]. tetracosanoyl-CoA transport, lipid particle-cytoplasm, no gene assigned.
- hexacosanoyl-CoA_C47H86N7O17P3S [lipid particle] <=> hexacosanoyl-CoA_C47H86N7O17P3S [cytoplasm]. hexacosanoyl-CoA transport, lipid particle-cytoplasm, no gene assigned.
- diglyceride [cytoplasm] <=> diglyceride [lipid particle]. diglyceride transport, cytoplasm-lipid particle, no gene assigned.
- linoleoyl-CoA_C39H66N7O17P3S [cytoplasm] <=> linoleoyl-CoA_C39H66N7O17P3S [lipid particle]. linoleoyl-CoA transport, cytoplasm-lipid particle, no gene assigned.
- linoleate_C18H32O2 [cytoplasm] <=> linoleate_C18H32O2 [lipid particle]. octadecenoate (n-C18:1) transport, no gene assigned.